hsa-miR-3913-3p
Mus musculus, miRTarBase

Content: experimentally tested microRNA to target interactions; genes are those of the organism named

Weak evidence from HITS-CLIP聽, PMID 24038734 (1):
Rab1a
